Pathway figure: The Pathway of Metabolism of Folate in Connection with DNA Methylation
Paper: A common variant in MTHFR influences response to chemoradiotherapy and recurrence of rectal cancer. Jason B Nikas, et al. Am J Cancer Res. 2015;5(10):3231-3240. PMC4656744, Figure 2

Caption: The Pathway of Metabolism of Folate in Connection with DNA Methylation. The MTHFR (methylenetetrahydrofolate reductase) enzyme plays a crucial role in this pathway. A common C>T transition at nucleotide 14783 is responsible for a defective MTHFR enzyme with a substantially lower activity in the case of the homozygous for the mutation (T/T) and the heterozygous (C/T) genotypes. Impaired activity of the MTHFR enzyme ultimately leads to DNA hypomethylation, which leads to oncogenesis. Supplementation of 5-methyltetrahydrofolate, which is directly downstream of the MTHFR enzyme, along with the essential cofactor methylcobalamin, and/or supplementation with S-adenosylmethionine may bypass the defective MTHFR enzyme and may lead to normal DNA methylation.
